A KEGG ortholog group

[Functional classification]
  KEGG Orthology (KO) > Not Included in Pathway or Brite > Unclassified: metabolism > Enzymes with EC numbers
  Enzymes > 1. Oxidoreductases > 1.1  Acting on the CH-OH group of donors > 1.1.99  With unknown physiological acceptors > 1.1.99.36  this ortholog

The ortholog described above: alcohol dehydrogenase (nicotinoprotein)
KEGG ortholog K00119
EC: 1.1.99.36

[Genes in model organisms]
  Mycobacterium tuberculosis H37Rv: adhD

[Cross-references]
  COG: COG1062

[References]
  Van Ophem PW et al. Nicotinoprotein [NAD(P)-containing] alcohol/aldehyde oxidoreductases. Purification and characterization of a novel type from Amycolatopsis methanolica. Eur J Biochem 212:819-26 (1993) PMID:8385013
